Kmt5b (MGI:MGI:2444557)
GO-CAM causal activity model. Organism: Mus musculus.

Annotated activities:
- Kmt5b has histone H4K20 methyltransferase activity [direct assay: PMID 15145825]
Other statements:
- Kmt5b (located in condensed chromosome, centromeric region) [direct assay: PMID 15145825]